Compound: Polyoxin B
KEGG compound C06692

Properties
* Formula: C17H25N5O13
* Exact mass: 507.1449
* Mol weight: 507.4061

Classification
* Compounds with biological roles > Antibiotics > Others > Peptide nucleosides

Cross-references
* CAS: 19396-06-6
* PubChem: 8917
* PDB-CCD: VDG[PDBj]
* 3DMET: B05225
* NIKKAJI: J995D
